Curated chemical-gene interactions, Comparative Toxicogenomics Database
Organism: Oryctolagus cuniculus

Effects on cell and tissue processes:
- the compound results in decreased regulation of blood pressure, in Arteries (PMID 4396129)

Compound: Hexamethonium (MeSH D018738)
